Cysteine and glycine-rich protein 3 (gene CSRP3, UniProt Q4U0T9, BMDBP02466)

Organism: Bos taurus
Type: enzyme
General function: Involved in zinc ion binding
Specific function: Positive regulator of myogenesis. Acts as cofactor for myogenic bHLH transcription factors such as MYOD1, and probably MYOG and MYF6. Enhances the DNA-binding activity of the MYOD1:TCF3 isoform E47 complex and may promote formation of a functional MYOD1:TCF3 isoform E47:MEF2A complex involved in myogenesis. Plays a crucial and specific role in the organization of cytosolic structures in cardiomyocytes. Could play a role in mechanical stretch sensing. May be a scaffold protein that promotes the assembly of interacting proteins at Z-line structures. It is essential for calcineurin anchorage to the Z line. Required for stress-induced calcineurin-NFAT activation. The role in regulation of cytoskeleton dynamics by association with CFL2 is reported conflictingly. Proposed to contribute to the maintenance of muscle cell integerity through an actin-based mechanism. Can directly bind to actin filaments, cross-link actin filaments into bundles without polarity selectivity and protect them from dilution- and cofilin-mediated depolymerization; the function seems to involve its self-association. In vitro can inhibit PKC/PRKCA activity. Proposed to be involved in cardiac stress signaling by down-regulating excessive PKC/PRKCA signaling (By similarity).

Associated metabolites
Zinc